Subunit: NUP107
Organism: Homo sapiens

Complexes listed under this subunit:
NUP107, NUP133 [PDB, hu.MAP2; PDB:3cqg, PDB:3i4r, PDB:3cqc]
NUP155, NUP214, NUP62, RANBP2, NUP107, NUP160, GLE1, NUP188, NUP54, NUP93, NUP43, NUP37, NUP35, NUP210, NUP133, NUP205, SEH1L, POM121, NUP88, NDC1, NUP58, NUP85, DDX19B [KEGG-MEDICUS]